Complex: GABA-A receptor, alpha-6/beta-3/delta
Organism: Homo sapiens
Complex Portal accession: CPX-2951
Also called: GABA-A receptor alpha6-beta3-delta; Gamma-aminobutyric acid (GABA-A) receptor; GABRA6-GABRB3-GABRD receptor; GABA-A (a6-b3-d) receptor
Assembly: Heteropentamer

Ligand-gated chloride channel which acts as the main driver of fast inhibitory neurotransmission in the nervous system. GABA (CHEBI:16865), the major inhibitory neurotransmitter in the vertebrate brain, mediates neuronal inhibition by binding to the GABA/benzodiazepine receptor and opening a chloride ion-selective pore. GABA-A receptors assemble in specific combinations of receptor subunits from a pool of nineteen in a cell-type specific manner, giving rise to receptors with distinct distributions and functions in both physiological and disease states. Their many allosteric sites, which bind compounds with anticonvulsant, anti-anxiety, analgesic, sedative and anaesthetic properties make GABA-A receptors attractive drug targets.

Properties: Receptor components comprise an extracellular domain (ECD) rich in beta-sheets, a transmembrane domain (TMD) consisting of four alpha helices, and two intracellular, unstructured loops; a short M1-2 and a longer M3-4 loop, connecting the alpha-helices. The ECDs harbor the sites for the natural agonist GABA and drugs, such as benzodiazepines, while the TMD hosts the binding site for allosteric modulators such as endogenous neurosteroids.

Gene Ontology: neurotransmitter receptor activity (GO:0030594); GABA-A receptor activity (GO:0004890); GABA-A receptor complex (GO:1902711); GABA-gated chloride ion channel activity (GO:0022851); gamma-aminobutyric acid signaling pathway (GO:0007214); benzodiazepine receptor activity (GO:0008503); synaptic transmission, GABAergic (GO:0051932); chloride transmembrane transport (GO:1902476)

Components:
1. GABRD (Gamma-aminobutyric acid receptor subunit delta, UniProt O14764), 1 copy
2. GABRB3 (Gamma-aminobutyric acid receptor subunit beta-3, UniProt P28472), 2 copies
3. GABRA6 (Gamma-aminobutyric acid receptor subunit alpha-6, UniProt Q16445), 2 copies

Ligands: Gamma-aminobutyric acid (CHEBI:16865)
Disease: Juvenile myoclonic epilepsy [MONDO:0009696]: Juvenile myoclonic epilepsy is the most common hereditary idiopathic generalized epilepsy syndrome and is characterized by myoclonic jerks of the upper limbs on awakening, generalized tonic-clonic seizures manifesting during adolescence and triggered by sleep deprivation, alcohol intake, and cognitive activities, and typical absence seizures (30% of cases).; Generalized epilepsy with febrile seizures-plus (GEFS+) [MONDO:0018214]: a familial epilepsy syndrome in which family members display a seizure disorder from the GEFS+ spectrum which ranges from simple febrile seizures to the more severe phenotype of myoclonic-astatic epilepsy or Dravet syndrome.; Childhood absence epilepsy (CAE) [MONDO:0010826]: a familial partial pediatric epilepsy syndrome usually occurring in children between the ages of 4 and 10 years. CAE is characterized by frequent (multiple per day) absence seizures associated with an increased rates of adverse behavioral, psychiatric, language, and cognitive comorbidities.
Rhea reactions: RHEA:29823
Evidence: biological system reconstruction evidence based on homology evidence used in manual assertion (ECO:0005610)
References: PMID 19765192, PMID 28528665, PMID 34417930, PMID 18790874